beta-D-Man-(1->2)-alpha-D-Man-(1->2)-alpha-D-Man-(1->2)-beta-D-Man-(1->3)-GlcNAc-PP-undecaprenol (cpd47313) in ModelSEED biochemistry

formula C87H143NO32P2, charge -2, mass 1777.022; SMILES CC(=O)N[C@H]1[C@@H](OP(=O)([O-])OP(=O)([O-])OC/C=C(/C)CC/C=C(/C)CC/C=C(/C)CC/C=C(/C)CC/C=C(/C)CC/C=C(/C)CC/C=C(/C)CC/C=C(/C)CC/C=C(\C)CC/C=C(\C)CCC=C(C)C)O[C@H](CO)[C@@H](O)[C@@H]1O[C@@H]1O[C@H](CO)[C@@H](O)[C@H](O)[C@@H]1O[C@H]1O[C@H](CO)[C@@H](O)[C@H](O)[C@@H]1O[C@H]1O[C@H](CO)[C@@H](O)[C@H](O)[C@@H]1O[C@@H]1O[C@H](CO)[C@@H](O)[C@H](O)[C@@H]1O; InChIKey MJXXAWUPVMDCNE-JRHTXZEISA-L

Synonyms: beta-D-mannosyl-(1->2)-alpha-D-mannosyl-(1->2)-alpha-D-mannosyl-(1->2)-beta-D-mannosyl-(1->3)-N-acetyl-alpha-D-glucosaminyl-diphospho-ditrans,octacis-undecaprenol

MetaCyc CPD-23761

Formed in:
- H+ [outside] + beta-D-Man-(1->2)-alpha-D-Man-(1->2)-alpha-D-Man-(1->2)-beta-D-Man-(1->3)-GlcNAc-PP-undecaprenol [inside] <=> H+ [inside] + beta-D-Man-(1->2)-alpha-D-Man-(1->2)-alpha-D-Man-(1->2)-beta-D-Man-(1->3)-GlcNAc-PP-undecaprenol [outside] (rxn59299)
- GDP-mannose + alpha-D-Man-(1->2)-alpha-D-Man-(1->2)-beta-D-Man-(1->3)-GlcNAc-PP-undecaprenol <=> GDP + H+ + beta-D-Man-(1->2)-alpha-D-Man-(1->2)-alpha-D-Man-(1->2)-beta-D-Man-(1->3)-GlcNAc-PP-undecaprenol (rxn59497)
Consumed in:
- UDP-glucose + beta-D-Man-(1->2)-alpha-D-Man-(1->2)-alpha-D-Man-(1->2)-beta-D-Man-(1->3)-GlcNAc-PP-undecaprenol <=> UDP + H+ + beta-D-Man-(1->2)-alpha-D-Man-(1->2)-[alpha-D-Glc-(1->3)]-alpha-D-Man-(1->2)-beta-D-Man-(1->3)-alpha-D-GlcNAc-PP-undecaprenol (rxn57541)
- UDP-glucose + beta-D-Man-(1->2)-alpha-D-Man-(1->2)-alpha-D-Man-(1->2)-beta-D-Man-(1->3)-GlcNAc-PP-undecaprenol <=> UDP + H+ + beta-D-Man-(1->2)-alpha-D-Man-(1->2)-alpha-D-Man-(1->2)-[alpha-D-Glu-(1->3)]-beta-D-Man-(1->3)-alpha-D-GlcNAc-PP-undecaprenol (rxn59581)
- 2 beta-D-Man-(1->2)-alpha-D-Man-(1->2)-alpha-D-Man-(1->2)-beta-D-Man-(1->3)-GlcNAc-PP-undecaprenol <=> H+ + Bactoprenyl diphosphate + Salmonella enterica serotype O:6,7 O antigen (rxn60025)
- UDP-glucose + beta-D-Man-(1->2)-alpha-D-Man-(1->2)-alpha-D-Man-(1->2)-beta-D-Man-(1->3)-GlcNAc-PP-undecaprenol <=> UDP + H+ + beta-D-Man-(1->2)-[alpha-D-Glc-(1->3)]-alpha-D-Man-(1->2)-alpha-D-Man-(1->2)-beta-D-Man-(1->3)-alpha-D-GlcNAc-PP-undecaprenol (rxn60348)